Protein ubiquitination in Drosophila virilis (Fruit fly)

Class: Protein modification

Member: F-box/SPRY domain-containing protein 1, gene Fsn, UniProt B4LMQ3
  Location: Synapse
  Function: Required in the presynaptic motoneuron to down-regulate the levels of wnd and restrain synaptic terminal growth at the neuromuscular junction (NMJ).
  Evidence for the pathway: by similarity
Member: Ubiquitin-conjugating enzyme E2 S, gene GJ15767, UniProt B4MA02, EC 2.3.2.23
  S-ubiquitinyl-[E1 ubiquitin-activating enzyme]-L-cysteine + [E2 ubiquitin-conjugating enzyme]-L-cysteine = [E1 ubiquitin-activating enzyme]-L-cysteine + S-ubiquitinyl-[E2 ubiquitin-conjugating enzyme]-L-cysteine.
  Evidence for the pathway: by sequence model
Member: Kelch-like protein diablo, gene dbo, UniProt B4LIG6
  Function: Probable substrate-specific adapter of an E3 ubiquitin-protein ligase complex which mediates the ubiquitination and subsequent proteasomal degradation of target proteins. May have a role in synapse differentiation and growth (By similarity).
  Evidence for the pathway: by similarity
Member: Protein cereblon, gene ohgt, UniProt B4M686
  Location: Nucleus
  Function: Substrate recognition component of a DCX (DDB1-CUL4-X-box) E3 protein ligase complex that mediates the ubiquitination and subsequent proteasomal degradation of target proteins. Has an essential role in mediating growth by negatively regulating insulin signaling. It also has a role in maintaining presynaptic function in the neuromuscular junction synapses of third-instar larvae.
  Evidence for the pathway: by similarity
Member: E3 ubiquitin-protein ligase sina, gene sina, UniProt P29304, EC 2.3.2.27
  S-ubiquitinyl-[E2 ubiquitin-conjugating enzyme]-L-cysteine + [acceptor protein]-L-lysine = [E2 ubiquitin-conjugating enzyme]-L-cysteine + N(6)-ubiquitinyl-[acceptor protein]-L-lysine.
  Location: Cytoplasm. Nucleus
